Diaph3, Bub1b mouse PMID:27848932
GO-CAM causal activity model. Organism: Mus musculus.

Activities:
1. activity of Diaph3 [mutant phenotype: PMID 27848932]
   is causally upstream of or within chromosome segregation [mutant phenotype: PMID 27848932]

2. activity of Diaph3 [mutant phenotype: PMID 27848932]
   is causally upstream of or within spindle checkpoint signaling [mutant phenotype: PMID 27848932]

3. activity of Diaph3 [mutant phenotype: PMID 27848932]
   is causally upstream of or within neuron differentiation [mutant phenotype: PMID 27848932]

4. activity of Diaph3 [mutant phenotype: PMID 27848932]
   is causally upstream of or within head development [mutant phenotype: PMID 27848932]

5. protein binding, enabled by Diaph3 [physical interaction: PMID 27848932]

6. protein binding, enabled by Bub1b [physical interaction: PMID 27848932]

Gene products: Bub1b, Diaph3